Organism: Homo sapiens
Location: Cell membrane; Multi-pass membrane protein
General function: Involved in G-protein coupled receptor protein signaling pathway
Specific function: Receptor for the lysosphingolipid sphingosine 1- phosphate (S1P). S1P is a bioactive lysophospholipid that elicits diverse physiological effect on most types of cells and tissues. When expressed in rat HTC4 hepatoma cells, is capable of mediating S1P-induced cell proliferation and suppression of apoptosis
Domains: 7tm_1 (PF00001)

Associated metabolites:
Sphingosine

Gene Ontology:
Component: membrane part; cell part; intrinsic to membrane; integral to membrane
Function: lysosphingolipid and lysophosphatidic acid receptor activity; bioactive lipid receptor activity; g-protein coupled receptor activity; transmembrane receptor activity; receptor activity; signal transducer activity; molecular transducer activity
Process: g-protein coupled receptor protein signaling pathway; cell surface receptor linked signaling pathway; signaling pathway; signaling

References:
PMID 14702039, PMID 15489334, PMID 15164053, PMID 10617617, PMID 9409733, PMID 10383399, PMID 8878560, PMID 10908314

Protein: Sphingosine 1-phosphate receptor 3 (gene S1PR3, UniProt Q99500, HMDBP10797, locus 9q22.1-q22.2); also called Endothelial differentiation G-protein coupled receptor 3, S1P receptor 3, S1P receptor Edg-3, S1P3, Sphingosine 1-phosphate receptor Edg-3